Disease: Aplasia cutis congenita
KEGG disease H01896
Category: Congenital malformation

Aplasia cutis congenita (ACC) is a rare malformation characterized by localized congenital absence of the skin, mostly affecting the scalp vertex. It can occur in isolation or as part of a heterogeneous group of syndromes such as Adams-Oliver syndrome and Johanson-Blizzard syndrome. A mutation in the ribosomal GTPase BMS1 is identified in ACC. BMS1 has a role in processing of pre-rRNAs of the small ribosomal subunit. And mutations that affect ribosomal function can result in a cell cycle defect.

Genes
BMS1 (BMS1 ribosome biogenesis factor)

Pathways
Ribosome biogenesis in eukaryotes (hsa03008)

Classification
Human diseases in ICD-11 classification > 20 Developmental anomalies > Structural developmental anomalies primarily affecting one body system > Structural developmental anomalies of the skin > Congenital anomalies of skin development > LC60  Aplasia cutis congenita

Comment
See also H00571 Johanson-Blizzard syndrome and H01413 Adams-Oliver syndrome (AOS).

Cross-references
ICD-11: LC60
MeSH: D004476
OMIM: 107600

References
Brzezinski P et al. Aplasia cutis congenita of the scalp--what are the steps to be followed? Case report and review of the literature. An Bras Dermatol 90:100-3 (2015) doi:10.1590/abd1806-4841.20153078
Marneros AG. BMS1 is mutated in aplasia cutis congenita. PLoS Genet 9:e1003573 (2013) doi:10.1371/journal.pgen.1003573
